acetoacetate degradation (to acetyl CoA)

Organisms with evidence: Escherichia coli str. K-12 substr. MG1655, Clostridium acetobutylicum ATCC 824, Pseudomonas simiae, Homo sapiens, Enterococcus faecalis, Clostridium kluyveri, Cupriavidus necator, Metallosphaera sedula, Cereibacter sphaeroides, Methylibium petroleiphilum PM1, Saccharomyces cerevisiae, Arabidopsis thaliana, Methanothermococcus thermolithotrophicus
Source: MetaCyc

Identifier: ACETOACETATE-DEG-PWY
Synonyms: acetoacetic acid degradation (to acetyl CoA)
Pathway class: Degradation/Utilization/Assimilation - Other
Part of: superpathway of Clostridium acetobutylicum solventogenic fermentation; superpathway of Clostridium acetobutylicum acidogenic and solventogenic fermentation
Linked pathways: acetyl-CoA -> TCA cycle I (prokaryotic)
Expected taxonomic range: Bacteria
Key reactions: acetoacetyl-CoA transferase

Reaction steps:
1. acetyl-CoA + acetoacetate <=> acetate + acetoacetyl-CoA (EC 2.8.3.9; ACETOACETYL-COA-TRANSFER-RXN)
   enzyme: acetoacetyl-CoA transferase [Escherichia coli], encoded by atoA (b2222) + atoD (b2221); inhibited by coenzyme A (competitive), p-chloromercuribenzoate, acetyl-CoA (competitive); located in cytosol
   enzyme: acetate-acetoacetate CoA-transferase [Clostridium acetobutylicum], encoded by ctfA (CA_P0163) + ctfB (CA_P0164); inhibited by butan-1-ol, acetoacetate, acetone, acetyl-CoA, pyruvate, butanoyl-CoA, propan-1-ol, coenzyme A, butan-2-one
2. acetoacetyl-CoA + coenzyme A <=> 2 acetyl-CoA (EC 2.3.1.16, 2.3.1.9; ACETYL-COA-ACETYLTRANSFER-RXN)
   enzyme: acetyl-CoA C-acetyltransferase [Pseudomonas simiae], encoded by PS417_10515 (A0A1N7U0F8)
   enzyme: acetyl-CoA acetyltransferase [Homo sapiens], encoded by ACAT1 (P24752); activated by Na+ (allosteric), K+ (allosteric)
   enzyme: acetyl-CoA C-acetyltransferase [Enterococcus faecalis], encoded by mvaE (Q9FD70); inhibited by coenzyme A (competitive)
   enzyme: acetyl-CoA acetyltransferase [Clostridium kluyveri], encoded by thlA1 (A5N3I5); cofactors: L-selenomethionine
   enzyme: acetyl-CoA C-acetyltransferase, gene not recorded (protein acetyl-CoA C-acetyltransferase monomer)
   enzyme: acetyl-CoA acetyltransferase [Cupriavidus necator], encoded by phbA (H16_A1438)
   enzyme: acetyl-CoA C-acetyltransferase [Cupriavidus necator], encoded by bktB (H16_A1445)
   enzyme: acetoacetyl-CoA β-ketothiolase [Metallosphaera sedula], encoded by Msed_0656 (A4YEH9)
   enzyme: acetoacetyl-CoA thiolase, gene not recorded
   enzyme: acetyl-CoA acetyltransferase [Escherichia coli], encoded by atoB (b2224); inhibited by acetoacetyl-CoA; located in cytosol
   enzyme: acetyl-CoA acetyltransferase [Cereibacter sphaeroides], encoded by phaA (Q3IZW1)
   enzyme: acetyl-CoA acetyltransferase [Homo sapiens], encoded by ACAT2 (Q9BWD1)
   enzyme: acetyl-CoA acetyltransferase [Clostridium acetobutylicum], encoded by thl (CA_C2873); inhibited by iodoacetamide, 5,5'-dithio-bis-2-nitrobenzoate, coenzyme A (competitive), ATP, butanoyl-CoA; located in cytosol
   enzyme: acetyl-CoA C-acetyltransferase [Methylibium petroleiphilum PM1], encoded by Mpe_A3367 (A2SL81)
   enzyme: acetyl-CoA acetyltransferase [Saccharomyces cerevisiae], encoded by ERG10 (YPL028W); located in cytoplasm
   enzyme: acetyl-CoA acetyltransferase [Arabidopsis thaliana], encoded by AACT2, AACT1
   enzyme: acetyl-CoA acetyltransferase [Methanothermococcus thermolithotrophicus], encoded by mvaE (A0A384E138)

Genes (19): atoA, atoD, ctfA, ctfB, PS417_10515, ACAT1, mvaE, thlA1, phbA, bktB, Msed_0656, atoB, phaA, ACAT2, thl, Mpe_A3367, ERG10, AACT2, AACT1
